Ortholog: 2-deoxy-scyllo-inosamine dehydrogenase
KEGG ortholog K13548
Symbol: neoA, kanK
EC: 1.1.1.329

[Reactions catalysed]
* 2-Deoxy-scyllo-inosamine + NAD+ <=> 3-Amino-2,3-dideoxy-scyllo-inosose + NADH + H+ (R08892)
* 2-Deoxy-scyllo-inosamine + NADP+ <=> 3-Amino-2,3-dideoxy-scyllo-inosose + NADPH + H+ (R10130)

[Pathways]
* Neomycin, kanamycin and gentamicin biosynthesis (map00524)
* Biosynthesis of secondary metabolites (map01110)

[Functional classification]
* Enzymes > 1. Oxidoreductases > 1.1  Acting on the CH-OH group of donors > 1.1.1  With NAD+ or NADP+ as acceptor > 1.1.1.329  2-deoxy-scyllo-inosamine dehydrogenase

[References]
* Kudo F et al. Biosynthesis of 2-deoxystreptamine by three crucial enzymes in Streptomyces fradiae NBRC 12773. J Antibiot (Tokyo) 58:766-74 (2005) PMID:16506694 [neoA]
* Kharel MK et al. A gene cluster for biosynthesis of kanamycin from Streptomyces kanamyceticus: comparison with gentamicin biosynthetic gene cluster. Arch Biochem Biophys 429:204-14 (2004) PMID:15313224 [kanK]
* Kudo F and Eguchi T. Biosynthetic enzymes for the aminoglycosides butirosin and neomycin. Methods Enzymol 459:493-519 (2009) doi:10.1016/S0076-6879(09)04620-5
